C1b-C4a:*-*:C6a+O2a-C6a+O4a; O2a-O4a:C8y-*:C1b-C4a
KEGG reaction class RC01371 (atom-type changes at the reaction centre, the different atoms and the matched atoms)

[Substrate-product pairs]
* Glyoxylate / 2,4-Dichlorophenoxyacetate
* Glyoxylate / 4-Chlorophenoxyacetate
* Glyoxylate / 2,4,5-Trichlorophenoxyacetic acid

[Reactions]
* 2,4,5-Trichlorophenoxyacetic acid + Oxygen + NADH + H+ <=> 2,4,5-Trichlorophenol + Glyoxylate + NAD+ + H2O (R05418)
* 2,4-Dichlorophenoxyacetate + 2-Oxoglutarate + Oxygen <=> 2,4-Dichlorophenol + Glyoxylate + Succinate + CO2 (R05419)
* 4-Chlorophenoxyacetate + 2-Oxoglutarate + Oxygen <=> 4-Chlorophenol + Glyoxylate + Succinate + CO2 (R05493)

[Orthologs]
* alpha-ketoglutarate-dependent 2,4-dichlorophenoxyacetate dioxygenase [EC:1.14.11.-] (K06912)
* 2,4,5-trichlorophenoxyacetic acid oxygenase 1 [EC:1.14.13.-] (K15243)
* 2,4,5-trichlorophenoxyacetic acid oxygenase 2 [EC:1.14.13.-] (K15244)
